MNXR97410: 1,4-dihydroxy-2-naphthoate phytyltransferase

Reaction: diphosphate + CO2 + 2 a reduced ferredoxin [iron-sulfur] cluster + demethylphylloquinone = 2 an oxidized ferredoxin [iron-sulfur] cluster + 1,4-dihydroxy-2-naphthoate + Phytyl diphosphate
Not balanced or not checked.
Compounds:
- diphosphate (MNXM11; chebi:33019), HO7P2, charge -3, SMILES [H]OP(=O)([O-])OP(=O)([O-])[O-]
- CO2 (MNXM13; chebi:16526), CO2, charge 0, SMILES O=C=O
- a reduced ferredoxin [iron-sulfur] cluster (MNXM169; metacycM:Reduced-ferredoxins), Fe2S2*8, charge 1, SMILES [*][*][Fe+2]1([*][*])[S-2][Fe+3]([*][*])([*][*])[S-2]1
- demethylphylloquinone (MNXM35431; chebi:31087), C30H44O2, charge 0, SMILES C/C(=C\CC1=CC(=O)C2=C(C=CC=C2)C1=O)CCC[C@H](C)CCC[C@H](C)CCCC(C)C
- an oxidized ferredoxin [iron-sulfur] cluster (MNXM178; metacycM:Oxidized-ferredoxins), Fe2S2*8, charge 2, SMILES [*][*][Fe+3]1([*][*])[S-2][Fe+3]([*][*])([*][*])[S-2]1
- 1,4-dihydroxy-2-naphthoate (MNXM552; chebi:11173), C11H7O4, charge -1, SMILES O=C([O-])C1=C(O)C2=C(C=CC=C2)C(O)=C1
- Phytyl diphosphate (MNXM741282; biggM:phdp)

The same reaction in each source database:
- BiGG DHNAPHT (1,4-dihydroxy-2-naphthoate phytyltransferase): CO2 CO2 + H+ + Diphosphate + 2 Reduced ferredoxin + Demethylphylloquinone = 1,4-Dihydroxy-2-naphthoate + 2 Oxidized ferredoxin + Phytyl diphosphate
